SYNE1
Organism: Homo sapiens
Identifier: Q8NF91
Protein name: Nesprin-1

Regulation collected from pathway and interaction resources:
1. MUSK (Muscle, skeletal receptor tyrosine-protein kinase) acts on SYNE1 [HPRD, Lit-BM-17, PhosphoPoint; PMID 10878022]
2. FOXP3 (Forkhead box protein P3) regulates transcription of SYNE1 [HTRIdb; PMID 20554955]
3. TP73 (Tumor protein p73) regulates transcription of SYNE1 [HOCOMOCO, HTRIdb, JASPAR, ReMap, DoRothEA confidence C; PMID 21245298]
4. hsa-miR-223-3p targets the mRNA of SYNE1 [miRTarBase; PMID 31712567]
5. Binding partners, no direction known: APC [SPIKE; PMID 20936779]; CDC42 [SPIKE; PMID 20936779]; DISC1 [HINT, HPRD, IntAct, Lit-BM-17, SPIKE; PMID 12812986, 31413325, 17043677, 17145710]; EMD [HPRD, Lit-BM-17; PMID 12163176, 17462627]; LMNA [BioGRID, HPRD, Lit-BM-17; PMID 11801724, 12163176]; SUN1 [HINT, IntAct; PMID 22632968, 33393904]; SUN2 [HINT, IntAct, Lit-BM-17; PMID 22632968, 33058875, 33393904]; SYNE1 [HPRD, Lit-BM-17; PMID 12163176]

Intercellular roles and location: intracellular, transmembrane